Ligand: (R)-DOI
Type: synthetic organic

Targets:
1. 5-HT2A receptor [HTR2A] (agonist, full agonist; pKi 9.2-9.3; human; PMID 15322733, 9857084)
2. 5-HT2A receptor [HTR2A] (agonist, full agonist; pKi 9.2; human; PMID 12954071)
3. 5-HT2B receptor [HTR2B] (agonist, full agonist; pKi 7.3-7.4; human; PMID 15322733, 9857084)
4. 5-HT2B receptor [HTR2B] (agonist, full agonist; pKi 7.7; human; PMID 12954071)
5. 5-HT2C receptor [HTR2C] (agonist, full agonist; pKi 8.4; human; PMID 12954071)
6. 5-HT2C receptor [HTR2C] (agonist, full agonist; pKi 7.4-8.7; human; PMID 15322733, 9933142, 10217294)